Andrographolide biosynthetic gene activation by MJ elicitation in Andrographis paniculata
Methyl Jasmonate Induced Oxidative Stress and Accumulation of Secondary Metabolites in Plant Cell and Organ Cultures. Thanh-Tam Ho, et al. Int J Mol Sci. 2020 Feb;21(3):716. PMC7037436, F8

Andrographolide biosynthetic gene activation by MJ elicitation in Andrographis paniculata []. Dashed blue arrows show the relationship between MJ signalling and andrographolide biosynthetic genes. HMG-CoA, 3-Hydroxy-3-methylglutaryl CoA. MVA, mevalonic acid. MVAP, mevalonic acid 5-phosphate. MVAPP, mevalonic acid 5-diphosphate. IPP, isopentenyl diphosphate. DMAPP, dimethylallyl diphosphate. MEP, 2-C-methyl-D-erythritol 4-phosphate. CDP-ME, 4-diphosphocytidyl-2-C-methyl-d-erythritol. CDP-MEP, 4-diphosphocytidyl2-C-methyl-D-erythritol 2-phosphate. ME-cPP, 2-C-methyl-D-erythritol 2,4-cyclodiphosphate. HMBPP, 1-hydroxy-2-methyl-2-(E)-butenyl 4-diphosphate. Enzymes of the MVA pathway: HMGS, HMG-CoA synthase. HMGR, HMG-CoA reductase. MVK, MVA kinase. PMK, MVAP kinase. PMD, MVAPP decarboxylase. Enzymes of the MEP pathway: DXS, DOXP synthase. DXR, DOXP reductoisomerase. CMS, CDP-ME synthase. CMK, CDP-ME kinase. MCS, ME-2,4cPP synthase. HDS, HMBPP synthase. HDR, HMBPP reductase, ISPH, 1-Hydroxy-2-methyl-2-(E)-butenyl 4-diphosphate reductase.

Automatic matches of the figure's words to Homo sapiens gene names (unchecked): MVK, IPMK, KLHL27
